CHMP5 (Homo sapiens): relations recorded in Comparative Toxicogenomics Database
Gene-to-gene relations here were derived automatically, often by joining two papers through a shared chemical. They need not mean that one gene acts on the other.

CHMP5 has its expression controlled by PPARG [PMID 16197558].
CHMP5 has its state changed by AQP7 [PMID 11972053, 32406909]; AQP9 [PMID 11972053, 19341753, 32406909]; AS3MT [PMID 28537708, 32406909]; CTSL [PMID 23968587, 32406909]; GSTO1 [PMID 16930657, 32406909]; OGA; PNP [PMID 12928150, 19248796, 32406909]; SLCO1B1 [PMID 16479312, 32406909].
CHMP5 is affected by 17beta-estradiol [PMID 23019147]; 4,4'-sulfonyldiphenol [PMID 34186270]; Resveratrol [PMID 23557933]; all-trans-retinoic acid [PMID 33167477]; aristolochic acid A [PMID 33212167]; arsenite(3-) [PMID 32406909]; bis(2-chloroethyl) sulfide [PMID 25102026]; bisphenol A [PMID 25047013, 25181051, 37567409]; bisphenol F [PMID 34186270]; caffeine [PMID 35688186]; chloropicrin [PMID 26352163]; ciglitazone [PMID 16197558]; copper(II) sulfate [PMID 19549813]; cyclosporin A [PMID 20106945, 25562108]; dicrotophos [PMID 28302478]; diuron [PMID 35967413]; enzyme inhibitor [PMID 23301498]; formaldehyde [PMID 23649840]; hydralazine [PMID 17183730]; ivermectin [PMID 32959892]; sunitinib [PMID 31533062]; thimerosal [PMID 27188386]; valproic acid [PMID 17183730, 29154799].
CHMP5 is in a complex with G3BP1.